Compound: Rhizobactin 1021
KEGG compound C23099

[Properties]
- Formula: C24H42N4O9
- Exact mass: 530.2952
- Mol weight: 530.61

[Pathways]
- Biosynthesis of various siderophores (map00975)
- Metabolic pathways (map01100)
- Biosynthesis of secondary metabolites (map01110)

[Cross-references]
- PubChem: 520621141
